SSU72: pathway-derived functional interactions
Reactome functional interaction network. Organism: Homo sapiens.

SSU72 acts on [activation] CCNK, CCNT1, CCNT2, CDK7, CDK9, ELL, ELL2, ELL3, GTF2A1, GTF2A2, GTF2B, GTF2E1, GTF2E2, GTF2F1, GTF2F2, ICE1, ICE2, INTS1, INTS10, INTS11, INTS12, INTS13, INTS14, INTS2, INTS3, INTS4, INTS5, INTS6, INTS7, INTS8, INTS9, NABP1, NABP2, NCBP1, NCBP2, PHAX, POLR2A, POLR2B, POLR2C, POLR2D, POLR2E, POLR2F, POLR2G, POLR2H, POLR2I, POLR2J, POLR2K, POLR2L, POU2F1, POU2F2, RPAP2, RPRD1A, RPRD1B, RPRD2, SNAPC1, SNAPC2, SNAPC3, SNAPC4, SNAPC5, SP1, SRRT, TAF11, TAF13, TAF5, TAF6, TAF8, TAF9, TBP, ZC3H8, ZNF143.
SSU72 is acted on by [expression control] ATF3, MAFF, MAFK, NR3C1.
SSU72 is functionally linked, without direction, to [same reaction] PCF11.